TOR1AIP2 (Homo sapiens): relations recorded in Comparative Toxicogenomics Database
This database curates links between chemicals and genes. Its gene-to-gene pairs are inferred by rule, often only because both genes are linked to the same chemical, so the cited papers may not show a direct effect.

TOR1AIP2 has its state changed by CXCL8 [PMID 25435355, 28238931]; HSPA1A [PMID 25435355, 31730894].
TOR1AIP2 is affected by 17beta-estradiol [PMID 23019147]; 2,2',4,4'-Tetrabromodiphenyl ether [PMID 19095052]; CGP 52608 [PMID 28238834]; FR900359 [PMID 37730182]; PhIP [PMID 20816883]; Resveratrol [PMID 23557933]; acrolein [PMID 32699268]; acrylamide [PMID 32763439]; aflatoxin B1 [PMID 19770486, 21641981, 27153756]; alpha-pinene [PMID 32699268]; benzo[a]pyrene [PMID 25435355]; benzo[a]pyrene diol epoxide I [PMID 26238291]; bisphenol A [PMID 34186270]; butanal [PMID 26079696]; caffeine [PMID 35688186]; calcitriol [PMID 21592394]; copper(II) sulfate [PMID 19549813]; coumarin [PMID 35688186]; hexadecanoic acid [PMID 28073184]; hydrogen peroxide [PMID 18951874]; methylmercury chloride [PMID 28001369]; nickel atom [PMID 23195993]; ozone [PMID 32699268]; sodium arsenite [PMID 28595984]; testosterone [PMID 21592394].
TOR1AIP2 is affected by trichostatin A [PMID 24935251, 28542535]; urethane [PMID 28818685]; valproic acid [PMID 24935251, 29154799]; volatile organic compound [PMID 32699268].
TOR1AIP2 is in a complex with RORA.